Reaction class: S0-S2a:C1b-*:C1a+C1a-C1a+C1a
KEGG reaction class RC00748 (atom-type changes at the reaction centre, the different atoms and the matched atoms)

Substrate-product pairs:
Dimethyl sulfide / S,S-Dimethyl-beta-propiothetin

Reactions:
S,S-Dimethyl-beta-propiothetin <=> Dimethyl sulfide + Acrylic acid (R02574)
S,S-Dimethyl-beta-propiothetin + H2O <=> Dimethyl sulfide + 3-Hydroxypropanoate (R13452)
S,S-Dimethyl-beta-propiothetin + ATP + CoA <=> Dimethyl sulfide + Propenoyl-CoA + ADP + Orthophosphate (R13453)

Pathways:
Sulfur metabolism (rn00920)
Metabolic pathways (rn01100)
Microbial metabolism in diverse environments (rn01120)
Sulfur cycle (rn01320)

Orthologs:
dimethylpropiothetin dethiomethylase [EC:4.4.1.3] (K16953)
dimethylpropiothetin dethiomethylase [EC:4.4.1.3] (K28067)
dimethylpropiothetin dethiomethylase [EC:4.4.1.3] (K28068)
dimethylpropiothetin dethiomethylase [EC:4.4.1.3] (K28069)
DMSP lyase (K28072)
DMSP lyase (K28073)
